Ligand: ponatinib
Type: synthetic organic, approved drug

Targets:
ABL proto-oncogene 1, non-receptor tyrosine kinase [ABL1] (inhibitor, inhibition; pIC50 8.1; human; PMID 20513156)
cyclin dependent kinase 19 [CDK19] (inhibitor, inhibition; pKd 7.9; human; PMID 26502155)
cyclin dependent kinase 8 [CDK8] (inhibitor, inhibition; pKd 8.2; human; PMID 26502155)
receptor interacting serine/threonine kinase 1 [RIPK1] (inhibitor, inhibition; pIC50 7.9; human; PMID 25801024)
receptor interacting serine/threonine kinase 2 [RIPK2] (inhibitor, inhibition; pIC50 7.8; human; PMID 25801024)
receptor interacting serine/threonine kinase 3 [RIPK3] (inhibitor, inhibition; pKi 8.8; human; PMID 25801024)
ret proto-oncogene [RET] (inhibitor, inhibition; pIC50 8.2; human; PMID 23811235)